Reaction: S-Adenosyl-L-methionine + 2-Isopropylmaleate <-> Unknown + S-Adenosyl-L-homocysteine (SABIO-RK)
MetaNetX Reaction: MNXR172898

Saccharomyces cerevisiae: trans-aconitate 3-methyltransferase (EC 2.1.1.145).
  - S-Adenosyl-L-methionine + 2-Isopropylmaleate => S-Adenosyl-L-homocysteine + Unknown; rate law Michaelis-Menten; recombinant; pH 7, 30 °C; concentration(unknown compound) 0.0008 mg/ml, Km(2-Isopropylmaleate) 0.000323 M, concentration(S-Adenosyl-L-methionine) 1e-05 M, Vmax 6.617e-07 mol s^-1 g^-1, concentration(2-Isopropylmaleate) 0 to 0.001 M, Vmax/Km(2-Isopropylmaleate) 0.002033 l g^-1 s^-1
Also curated for: Saccharomyces cerevisiae EC 2.1.1.145 trans-aconitate 3-methyltransferase (PMID 15147181).